# C2c-C5a:N1c+*-*+O5a:N1a+N2a-N1a+N1a; N2a-N1a:*-*:C2c-C5a
KEGG reaction class RC00548 (atom-type changes at the reaction centre, the different atoms and the matched atoms)

Substrate-product pairs
* Urea / Creatine

Reactions
* Creatine + H2O <=> Sarcosine + Urea (R01566)

Pathways
* Arginine and proline metabolism (rn00330)

Orthologs
* creatinase [EC:3.5.3.3] (K08688)
